A KEGG ortholog group

Reactions catalysed
L-Alanine + NAD+ + H2O <=> Pyruvate + Ammonia + NADH + H+ (R00396)

Pathways
Alanine, aspartate and glutamate metabolism (map00250)
Taurine and hypotaurine metabolism (map00430)
Metabolic pathways (map01100)

Functional classification
Enzymes > 1. Oxidoreductases > 1.4  Acting on the CH-NH2 group of donors > 1.4.1  With NAD+ or NADP+ as acceptor > 1.4.1.1  this ortholog

Name of this ortholog: alanine dehydrogenase
KEGG ortholog K19244
Symbol: ala
EC: 1.4.1.1

Cross-references
RN: R00396
COG: COG2423
GO: 0000286

References
Schroder I et al. A novel archaeal alanine dehydrogenase homologous to ornithine cyclodeaminase and mu-crystallin. J Bacteriol 186:7680-9 (2004) doi:10.1128/JB.186.22.7680-7689.2004
